Reaction: (2E)-geranylhydroquinone (MNXM3603) + [Reduced NADPH---hemoprotein reductase] (MNXM728239) + O2 (MNXM735438) = (2Z)-3''-hydroxygeranylhydroquinone (MNXM3829) + [Oxidized NADPH---hemoprotein reductase] (MNXM729103) + H2O (WATER)
Not balanced or not checked.
Compounds:
- (2E)-geranylhydroquinone (MNXM3603; chebi:24233), C16H22O2, charge 0, SMILES CC(C)=CCC/C(C)=C/CC1=C(O)C=CC(O)=C1
- [Reduced NADPH---hemoprotein reductase] (MNXM728239; keggC:C03024)
- O2 (MNXM735438; chebi:15379), O2, charge 0, SMILES O=O
- (2Z)-3''-hydroxygeranylhydroquinone (MNXM3829; chebi:61158), C16H22O3, charge 0, SMILES CC(C)=CCC/C(=C/CC1=C(O)C=CC(O)=C1)CO
- [Oxidized NADPH---hemoprotein reductase] (MNXM729103; keggC:C03161)
- H2O (WATER; mnx:WATER), H2O, charge 0, SMILES [H]O[H]

The same reaction in each source database:
- KEGG: Geranylhydroquinone + [Reduced NADPH---hemoprotein reductase] + Oxygen <=> 3''-Hydroxy-geranylhydroquinone + [Oxidized NADPH---hemoprotein reductase] + H2O

Names: geranylhydroquinone,[reduced NADPH---hemoprotein reductase]:oxygen oxidoreductase (3''-hydroxylating); geranylhydroquinone 3''-hydroxylase
EC numbers: 1.14.14.174 (geranylhydroquinone 3''-hydroxylase)
Source identifiers: KEGG R09042
MetaNetX MNXR191343
